Organism: Escherichia coli K-12 MG1655
General function: sodium ion transmembrane transport
Specific function: Confers resistance to acriflavine, chloramphenicol, norfloxacin, ethidium bromide and TPP.

Gene Ontology
Function: drug export; drug transmembrane transport; drug transmembrane transporter activity; drug:proton antiporter activity; integral component of membrane; plasma membrane; potassium ion transmembrane transport; potassium:proton antiporter activity; regulation of cellular pH; response to antibiotic; sodium ion transmembrane transport; sodium:proton antiporter activity

Protein: Multidrug resistance protein MdtM (mdtM, b4337, UniProt P39386)